Isorhamnetin compound induces apoptosis in numerous tumor cells by triggering intrinsic and extrinsic-mediated pathways
Isorhamnetin: Reviewing Recent Developments in Anticancer Mechanisms and Nanoformulation-Driven Delivery. Juie Nahushkumar Rana, et al. Int J Mol Sci. 2025 Aug;26(15). PMC12347436, F3

The isorhamnetin compound induces apoptosis in numerous tumor cells by triggering intrinsic and extrinsic-mediated pathways. In the extrinsic pathway, the isorhamnetin compound triggers the FAS receptor, activates FADD, and cleavages of pro-caspase-8/10. Stimulated caspase-8 then processes BID into tBID, which links the extrinsic pathway to the intrinsic pathway by increasing the permeabilization of the outer membrane of mitochondria. In the intrinsic pathway, isorhamnetin induced mitochondrial dysfunction by increasing endogenous ROS levels and disrupting the balance (upregulating) between pro-apoptotic (BAX, BAK) and (downregulating) anti-apoptotic (BCL-XL, BCL-2, MCL1) proteins. This scenario leads to cytochrome c and SMAC release from mitochondria. Cytochrome c forms the apoptosome with the APAF1 marker, leading to the activation of caspase-9. Both pathways meet to activate effector caspases (caspase-3 and caspase-7) and induce apoptosis by isorhamnetin [20,83,85,86]. The figure was prepared using Biorender

Text mining of the figure suggests these Homo sapiens genes: FADD, BID, MCL1, BAX, APAF1
